A mathematical model

Compartments: compartment (size 1) BTO:0000141

Species
- C_m: initial 10; CL:0000910
- C_e: initial 10; CL:0000910
- H_m: initial 10; CL:0000912
- H_e: initial 10; CL:0000912
- L: initial 1600; CL:0000542
- Inflam: initial 140; GO:0006954
- B: initial 300; BTO:0000731
- D: initial 0; NCIT:C574

Reactions
1. Tumor_Growth: (nothing) => B
   modifier: B
   rate = compartment * Function_for_Tumor_Growth(r_1, B, k)
   NCIT:C36294
2. Tumor_Killing_C_e: B => (nothing)
   modifier: C_e (raises the rate)
   rate = compartment * Function_for_Tumor_Killing_C_e(d_1, B, C_e)
   GO:0002419
3. Inflammation_Stimulation_C_e: (nothing) => Inflam
   modifiers: B (raises the rate), C_e (raises the rate), H_e (raises the rate)
   rate = compartment * Function_for_Immune_Stimulation_C_e(p_1, B, C_e, H_e)
   GO:0006954
4. Inflammation_Decay: Inflam => (nothing)
   rate = compartment * d_2 * Inflam
5. Inflammation_Suppression_Drug: Inflam => (nothing)
   modifier: D (raises the rate)
   rate = compartment * Function_for_Inflammation_Suppression_Drug(D)
   NCIT:C574
6. Cytotoxic_T_Cells_Effector_Formation: (nothing) => C_e
   modifiers: B (raises the rate), C_m (raises the rate), Inflam (raises the rate), H_e (raises the rate)
   rate = compartment * Function_for_Cytotoxic_T_Cells_Effector_Formation(n, a_1, B, C_m, Inflam, a_2, H_e, b)
   NCIT:C18081
7. Cytotoxic_T_Cells_Effector_Decay: C_e => (nothing)
   rate = compartment * d_3 * C_e
   GO:0008219
8. Cytotoxic_T_Cells_Memory_Formation: (nothing) => C_m
   modifiers: C_m, Inflam
   rate = compartment * Function_for_Cytotoxic_T_Cells_Memory_Formation(r_2, C_m, Lymphocyte_Term)
   NCIT:C18081
9. Cytotoxic_T_Cells_Memory_Decay: C_m => (nothing)
   modifiers: B (raises the rate), H_e (raises the rate), Inflam (raises the rate)
   rate = compartment * Function_for_Cytotoxic_T_Cells_Memory_Decay(a_1, B, C_m, a_2, H_e, Inflam, b)
   GO:0008219
10. Helper_T_Cells_Effector_Formation: (nothing) => H_e
   modifiers: B (raises the rate), H_m (raises the rate), Inflam (raises the rate)
   rate = compartment * Function_for_Helper_T_Cells_Effector_Formation(n, a_3, B, H_m, Inflam, b)
   NCIT:C18081
11. Helper_T_Cells_Effector_Decay: H_e => (nothing)
   rate = compartment * d_4 * H_e
   GO:0008219
12. Helper_T_Cells_Memory_Formation: (nothing) => H_m
   modifier: H_m
   rate = compartment * Function_for_Helper_T_Cells_Memory_Formation(r_3, H_m, Lymphocyte_Term)
   NCIT:C18081
13. Helper_T_Cells_Memory_Decay: H_m => (nothing)
   modifiers: B (raises the rate), Inflam (raises the rate)
   rate = compartment * Function_for_Helper_T_Cells_Memory_Decay(a_3, B, H_m, Inflam, b)
   GO:0008219
14. Lympocyte_Formation_Constant: (nothing) => L
   rate = compartment * Constant_flux__irreversible(p_2)
   NCIT:C18081
15. Lympocyte_Formation: (nothing) => L
   modifier: L
   rate = compartment * Function_for_Lympocyte_Formation(r_4, L, Lymphocyte_Term)
   NCIT:C18081
16. Lympocyte_Decay: L => (nothing)
   rate = compartment * d_5 * L
   GO:0008219
17. Inflammation_Input: (nothing) => Inflam
   rate = compartment * Constant_flux__irreversible(p_0)
   GO:0006954

Rules and equations
- Total_Lymphocytes = B + C_e + C_m + H_e + H_m + L
- Lymphocyte_Term = {1 - Total_Lymphocytes / ModelValue_16 if 1 - Total_Lymphocytes / ModelValue_16 > 0; otherwise 0}

Functions
- Constant_flux__irreversible(v) = v
- Function_for_Cytotoxic_T_Cells_Memory_Formation(r_2, C_m, LT) = r_2 * C_m * LT
- Function_for_Inflammation_Suppression_Drug(D) = D
- Function_for_Tumor_Growth(r_1, B, k_1) = r_1 * B * (1 - B / k_1)
- Function_for_Tumor_Killing_C_e(d_1, B, C_e) = d_1 * B * C_e
- Function_for_Immune_Stimulation_C_e(p_1, B, C_e, H_e) = p_1 * B * (C_e + H_e)
- Function_for_Cytotoxic_T_Cells_Effector_Formation(n, a_1, B, C_m, I, a_2, H_e, b) = 2^n * a_1 * B * C_m * I^2 / (I^2 + b^2) * (1 + a_2 * H_e)
- Function_for_Helper_T_Cells_Memory_Formation(r_3, H_m, LT) = r_3 * H_m * LT
- Function_for_Lympocyte_Formation(r_4, L, LT) = r_4 * L * LT
- Function_for_Cytotoxic_T_Cells_Memory_Decay(a_1, B, C_m, a_2, H_e, I, b) = a_1 * B * C_m * (1 + a_2 * H_e) * I^2 / (I^2 + b^2)
- Function_for_Helper_T_Cells_Memory_Decay(a_3, B, H_m, I, b) = a_3 * B * H_m * I^2 / (I^2 + b^2)
- Function_for_Helper_T_Cells_Effector_Formation(n, a_3, B, H_m, I, b) = 2^n * a_3 * B * H_m * I^2 / (I^2 + b^2)

Parameters
n = 6; r_1 = 0.003; r_2 = 0.1; r_3 = 0.1; r_4 = 0.1; d_1 = 0.0002; d_2 = 1.5; d_3 = 0.004; d_4 = 0.004; d_5 = 0.0002; p_1 = 0.002; p_2 = 0.4
a_1 = 4e-07; a_2 = 2; a_3 = 8e-05; b = 800; l = 1600; k = 4800; p_0 = 200; ModelValue_16 (Initial for l) = 1600

Initial assignments
- ModelValue_16 = l

This is Hanson2016 - Toxicity Management in CAR T cell therapy for B-ALL (BioModels BIOMD0000000837).

Publication: doi:10.1101/049908
Annotated as: NCIT:C126102, NCIT:C8644

This model provides an in silico mathematical platform to explore the interactions between chimeric antigen receptor-modified T cells, inflammatory toxicitiy, and the tumour burdens of individual patients.